EC 1.1.1.51: 3(or 17)beta-hydroxysteroid dehydrogenase (BRENDA) (part 1 of 4)
Synonyms: 17 beta-HSD3, 17 beta-hydroxysteroid dehydrogenase, 17-beta-HSD, 17-ketoreductase, 17beta-HSD, 17beta-HSD (type 1), 17beta-HSD (type 3), 17beta-HSD type 2, 17beta-HSD type 3, 17beta-HSD type II, 17beta-HSD-3, 17beta-HSD1, 17beta-HSD2, 17beta-HSD3, 17beta-HSD5, 17beta-HSD7_2, 17beta-HSOR, 17beta-hydroxy steroid dehydrogenase, 17beta-hydroxysteroid dehydrogenase, 17beta-hydroxysteroid dehydrogenase 2, 17beta-hydroxysteroid dehydrogenase type 1, 17beta-hydroxysteroid dehydrogenase type 3, 17beta-hydroxysteroid dehydrogenases, 17beta-hydroxysteroid dehydrogenases type 2, 17beta-hydroxysteroid oxidoreductase, 17beta-hydroxysteroid: NADP 17-oxidoreductase, 17betaHSD2, 3 beta-hydroxysteroid dehydrogenase, 3,17beta-HSD, 3,17beta-hydroxysteroid dehydrogenase, 3-beta HSD, 3beta,17beta-hydroxysteroid dehydrogenase, 3beta-HSD, 3beta-HSD (type 1), 3beta-HSD type-I, 3beta-HSD type-II, 3beta-HSD/isomerase, 3beta-hydroxy steroid dehydrogenase, 3beta-hydroxy-steroid dehydrogenase/DELTA5-DELTA4 isomerase, 3beta-hydroxysteroid dehydrogenase, 3beta-hydroxysteroid dehydrogenase/DELTA5-4-isomerase, 3beta-hydroxysteroid dehydrogenase/DELTA5-DELTA4-isomerase, 3beta-hydroxysteroid dehydrogenase/isomerase, 3beta-hydroxystroid oxidoreductase, 3beta/17beta-HSD, 3beta/17beta-hydroxysteroid dehydrogenase, 3beta17betaHSDH, 3betaHSD, AKR1C3, AKR1C35, aldo keto reductase 1C3, beta-hydroxy steroid dehydrogenase, betahsd, dehydrogenase, 17beta-hydroxy steroid, dehydrogenase, 3beta-hydroxy steroid, dehydrogenase, beta-hydroxy steroid, DELTA5-3beta-HSD, DELTA5-3beta-hydroxysteroid dehydrogenase, form 2 type 7 17beta-hydroxysteroid dehydrogenase, HSD, HSD17B1, HSD17B3, LOC101842245, More, pQ3 beta HSD, RDH11, Rdh11/12-like 1, Rdh11/12-like 2, Rdh11/12-like 3, retinol dehydrogenases 11-like, steroid 17beta-reductase, type 17beta-HSD, type 2 17beta-HSD, type 3 17beta-HSD, type 3 17beta-hydroxysteroid dehydrogenase, type 5 17-beta-hydroxysteroid dehydrogenase
KEGG pathways: Microbial metabolism in diverse environments; Propanoate metabolism; Steroid hormone biosynthesis
MetaCyc pathways: (S)-propane-1,2-diol degradation; 11-oxyandrogens biosynthesis; allopregnanolone biosynthesis; androgen biosynthesis; backdoor pathway of androgen biosynthesis; cholesterol biosynthesis (diatoms); cholesterol biosynthesis I; digitoxigenin biosynthesis; estradiol biosynthesis I (via estrone); geraniol and nerol degradation; progesterone biosynthesis; testosterone and androsterone degradation to androstendione (aerobic); zymosterol biosynthesis
BRENDA pathways: androgen and estrogen metabolism; cholesterol biosynthesis; propanol degradation

Dahm, K.; Breuer, H. Anreicherung einer 17beta-hydroxysteroid: NAD(P)-Oxydoreduktase aus der Nebenniere der Ratte (1964), Hoppe-Seyler's Z. Physiol. Chem., 336, 63-68.
Organisms: Rattus norvegicus, Rattus norvegicus Wistar
Protein: Wistar [Rattus norvegicus, Rattus norvegicus Wistar]
Substrates and products: testosterone + NAD(P)+ -> androst-4-en-3,17-dione + NAD(P)H + H+ [Rattus norvegicus, Rattus norvegicus Wistar]
Cofactors: NAD+ [Rattus norvegicus]
Inhibitors (-): Iodosobenzoate [Rattus norvegicus]; p-chloromercuribenzoate [Rattus norvegicus]
KM: 0.23 mM for testosterone [Rattus norvegicus]
Localisation: cytosol [Rattus norvegicus]
Source tissue: adrenal gland [Rattus norvegicus]
pH optimum: 8.7 (testosterone oxidation) [Rattus norvegicus]

Mulder, E.; Lamers-Stahlhofen, G.J.M.; van der Molen, H.J. Isolation and characterization of 17beta-hydroxy steroid dehydrogenase from human erythrocytes (1972), Biochem. J., 127, 649-659.
Organisms: Homo sapiens
Natural substrates and products: 17-oxo steroids + NADPH -> ? (maintenance of balance between oxidized and reduced steroids in blood)
Substrates and products: 20alpha-hydroxypregn-4-en-3-one + NADP+ <=> progesterone + NADPH; androst-5-ene-3beta,17beta-diol + NADP+ <=> dehydroepiandrosterone + NADPH; estradiol + NADP+ <=> estrone + NADPH; estradiol sulfate + NADP+ -> estrone sulfate + NADPH; testosterone + NAD(P)+ <=> androst-4-en-3,17-dione + NAD(P)H + H+
Cofactors: NADP+ (specific for); NADPH (specific for)
Inhibitors (-): albumin; chloromercuribenzene-p-sulfonic acid; p-chloromercuribenzoate
KM: 0.17 mM for testosterone; 0.24 mM for testosterone (NADP+ as variable substrate)
Localisation: cytosol
Source tissue: erythrocyte
Molecular weight: 64000 Da (gel filtration)
Storage: -15°C, a few percent loss of activity in several months
Purification: partial

Heyns, W.; de Moor, P. A 3(17)beta-hydroxysteroid dehydrogenase in rat erythrocytes. Conversion of 5alpha-dihydrotestosterone into 5alpha-androstane-3beta,17beta-diol and purification of the enzyme by affinity chromatography (1974), Biochim. Biophys. Acta, 358, 1-13.
Organisms: Rattus norvegicus, Rattus norvegicus Wistar
Protein: Wistar [Rattus norvegicus, Rattus norvegicus Wistar]
Substrates and products: 3beta-hydroxy-5alpha-androstan-17-one + NADP+ -> 5alpha-androstane-3,17-dione + NADPH [Rattus norvegicus]; 5alpha-androstane-3beta,17beta-diol + NADP+ -> 3beta-hydroxy-5alpha-androstan-17-one + NADPH [Rattus norvegicus]; 5alpha-dihydrotestosterone + NAD(P)H -> 5alpha-androstane-3beta,17beta-diol + NADP+ [Rattus norvegicus]; 5alpha-dihydrotestosterone + NADP+ -> 5alpha-androstane-3,17-dione + NADPH + H+ [Rattus norvegicus, Rattus norvegicus Wistar]; androst-5-ene-3beta,17beta-diol + NADP+ <=> dehydroepiandrosterone + NADPH [Rattus norvegicus, Rattus norvegicus Wistar]; androsterone + NADPH + H+ -> 5alpha-androstane-3alpha,17beta-diol + NADP+ [Rattus norvegicus, Rattus norvegicus Wistar]; estradiol + NADP+ <=> estrone + NADPH [Rattus norvegicus, Rattus norvegicus Wistar]; testosterone + NAD(P)+ -> androst-4-en-3,17-dione + NAD(P)H + H+ [Rattus norvegicus, Rattus norvegicus Wistar]
Cofactors: NADP+ [Rattus norvegicus]; NADPH [Rattus norvegicus]
Inhibitors (-): Dimethylsulfoxide [Rattus norvegicus]; dioxane [Rattus norvegicus]; ethanol [Rattus norvegicus]; glycerol [Rattus norvegicus]; Propyleneglycol [Rattus norvegicus]; Triton X-100 [Rattus norvegicus]; Tween-80 [Rattus norvegicus]
KM: 0.0018 mM for NADPH (5alpha-dihydrotestosterone as substrate, 3-beta-hydroxysteroid dehydrogenase activity) [Rattus norvegicus]; 0.0021 mM for NADPH (estrone as substrate, 17beta-hydroxysteroid dehydrogenase activity) [Rattus norvegicus]; 0.0082 mM for NADP+ (testosterone as substrate, 17beta-hydroxysteroid dehydrogenase activity) [Rattus norvegicus]; 0.009 mM for NADP+ (3beta-hydroxy-5alpha-androstan-17-one as substrate, 3beta-hydroxysteroid dehydrogenase activity) [Rattus norvegicus]; 0.14 mM for 5alpha-dihydrotestosterone [Rattus norvegicus]; 0.31 mM for testosterone [Rattus norvegicus]
Source tissue: erythrocyte [Rattus norvegicus]
Molecular weight: 70000 Da (gel filtration) [Rattus norvegicus]
pH optimum: 6-7 (reductase activity) [Rattus norvegicus]; 8.2 (dehydrogenase activity) [Rattus norvegicus]
pH stability: unstable under slightly alkaline conditions [Rattus norvegicus]
Organic solvents: dimethylsulfoxide (3.3% v/v: inactivation 43%) [Rattus norvegicus]; dioxane (3.3% v/v: inactivation 90%) [Rattus norvegicus]; Ethanol (1.7% v/v: inactivation 22%) [Rattus norvegicus]; Glycerol (5% v/v: inactivation 26%) [Rattus norvegicus]; propyleneglycol (3.3% v/v: inactivation 50%) [Rattus norvegicus]

Schultz, R.M.; Groman, E.V.; Engel, L.L. 3(17)beta-Hydroxysteroid dehydrogenase of Pseudomonas testosteroni. Ligand binding properties (1977), J. Biol. Chem., 252, 3784-3790.
Organisms: Comamonas testosteroni
Substrates and products: testosterone + 3-acetylpyridine adenine dinucleotide -> ?; testosterone + 3-pyridinealdehyde adenine dinucleotide -> ?; testosterone + NAD+ <=> androstenedione + NADH + H+; testosterone + thionicotinamide adenine dinucleotide -> ?
Cofactors: 3-acetylpyridine adenine dinucleotide; 3-pyridinealdehyde adenine dinucleotide; NAD+; NADH; thio-NAD+
KM: 0.063 mM for 3-pyridinealdehyde adenine dinucleotide (testosterone as substrate); 0.083 mM for NAD+ (testosterone as substrate); 0.083 mM for Thionicotinamide adenine dinucleotide (testosterone as substrate); 0.685 mM for 3-acetylpyridine adenine dinucleotide (testosterone as substrate)

Schultz, R.M.; Groman, E.V.; Engel, L.L. 3(17)beta-Hydroxysteroid dehydrogenase of Pseudomonas testosteroni. A convenient purification and demonstration of multiple molecular forms (1977), J. Biol. Chem., 252, 3775-3783.
Organisms: Comamonas testosteroni
Protein: ATCC 11996
Substrates and products: testosterone + NAD(P)+ -> androst-4-en-3,17-dione + NAD(P)H + H+
Localisation: cytosol
Subunits: tetramer (A3B, 4 * 23500-26700, SDS-PAGE, nonidentical subunits, similar in size, different in charge)
Molecular weight: 98500 Da (native PAGE)
Storage: -20°C, 5 mM potassium phosphate buffer, pH 7.5, 1 mM dithiothreitol, 50% glycerol, at least 7 months

Shen, C.C.; Kochakian, C.D. The induction, purification and characterization of 17beta-hydroxy-C19-steroid dehydrogenase of the female guinea pig kidney (1979), J. Steroid Biochem., 10, 187-193.
Organisms: Cavia porcellus
Protein: female
Substrates and products: 5alpha-dihydrotestosterone + NADP+ <=> 5alpha-androstane-3,17-dione + NADPH + H+; testosterone + NAD(P)+ -> androst-4-en-3,17-dione + NAD(P)H + H+
Cofactors: NADP+
KM: 0.2 mM for testosterone (cofactor NAD+ or NADP+); 0.2 mM for 5alpha-dihydrotestosterone (cofactor NAD+ or NADP+)
Localisation: cytosol
Source tissue: kidney
Molecular weight: 32000 Da (gel filtration)

Kwan, T.K.; Gower, D.B. Kinetic studies of 3alpha- and 3beta-hydroxysteroid dehydrogenase in neonatal porcine testis subcellular fractions (1984), Biochem. Soc. Trans., 12, 842-843.
Organisms: Sus scrofa
Protein: Landrace piglet
Substrates and products: 5alpha-androst-16-en-3-one + NADH -> 3beta-hydroxy-5alpha-androst-16-ene + NAD+; testosterone + NAD(P)+ -> androst-4-en-3,17-dione + NAD(P)H + H+
Cofactors: NAD+; NADH
KM: 0.068 mM for 5alpha-Androst-16-en-3-one (microsomal enzyme); 0.107 mM for 5alpha-Androst-16-en-3-one (mitochondrial enzyme); 0.176 mM for 5alpha-Androst-16-en-3-one (cytosolic enzyme)
Localisation: cytosol (80% of activity); microsome; mitochondrion
Source tissue: testis

Minard, P.; Legoy, M.D.; Thomas, D. 3beta, 17beta-Hydroxysteroid dehydrogenase of Pseudomonas testosteroni. Kinetic evidence for the bifunctional activity at a common catalytic site (1985), FEBS Lett., 188, 85-90.
Organisms: Comamonas testosteroni
Cofactors: NAD+; NADH

Stokes, N.A.; Hylemon, P.B. Characterization of DELTA4-3-ketosteroid-5beta-reductase and 3beta-hydroxysteroid dehydrogenase in cell extracts of Clostridium innocuum (1985), Biochim. Biophys. Acta, 836, 255-261.
Organisms: [Clostridium] innocuum
Substrates and products: 5beta-pregnan-3,20-dione + NADH -> 3beta-hydroxy-5beta-pregnan-20-one + NAD+
Cofactors: NADH
KM: 0.21 mM for 5beta-pregnan-3,20-dione
Localisation: cytosol
Molecular weight: 80000 Da (gel filtration)
pH optimum: 6-7.5
Storage: -70°C, very labile in all extracts, inactivation in 5 days, but only 30% loss of activity if 20% glycerol is included

Benach, J.; Knapp, S.; Oppermann, UC.; Hagglund, O.; Jornvall, H.; Ladenstein, R. Crystallization and crystal packing of recombinant 3 (or 17) beta-hydroxysteroid dehydrogenase from Comamonas testosteroni ATTC 11996 (1996), Eur. J. Biochem., 236, 144-148.
Organisms: Comamonas testosteroni
Protein: ATTC 11996
Organism: ATTC 11996

Stevenson, D.; Kochakian, C.D. Purification of male guinea pig kidney 17beta-hydroxy-C19-steroid dehydrogenase (1974), Endocrinology, 95, 766-770.
Organisms: Cavia porcellus

Khan, N.; Sharma, K.K.; Andersson, S.; Auchus, R.J. Human 17beta-hydroxysteroid dehydrogenases types 1, 2, and 3 catalyze bi-directional equilibrium reactions, rather than unidirectional metabolism, in HEK-293 cells (2004), Arch. Biochem. Biophys., 429, 50-59.
Organisms: Homo sapiens
Substrates and products: androstenedione + NADPH + H+ <=> testosterone + NADP+ (the equilibrium state is 2% testosterone to 95% androstenedione); estradiol + NADP+ <=> estrone + NADPH (the equilibrium state is 3% estradiol and 97% estrone)
Cofactors: NADP+; NADPH
Source tissue: HEK-293 cell
Names used: 17beta-hydroxysteroid dehydrogenases type 2; 17betaHSD2

Benach, J.; Filling, C.; Oppermann, U.C.; Roversi, P.; Bricogne, G.; Berndt, K.D.; Jornvall, H.; Ladenstein, R. Structure of bacterial 3beta/17beta-hydroxysteroid dehydrogenase at 1.2 A resolution: a model for multiple steroid recognition (2002), Biochemistry, 41, 14659-14668.
Organisms: Comamonas testosteroni
Protein: P19871
Subunits: tetramer (the enzyme has nearly identical subunits that form a tetramer with 222 symmetry. The subunit consists of a monomer with a single-domain structure built around a seven-stranded beta-sheet flanked by six alpha-helices)
Crystal structure: vapor diffusion technique, crystallographic analysis at 1.2 A resolution reveals the enzyme to have nearly identical subunits that form a tetramer with 222 symmetry. The subunit consists of a monomer with a single-domain structure built around a seven-stranded beta-sheet flanked by six alpha-helices
Names used: 3beta/17beta-hydroxysteroid dehydrogenase

Poirier, D. Inhibitors of 17beta-hydroxysteroid dehydrogenases (2003), Curr. Med. Chem., 10, 453-477.
Organisms: Homo sapiens, Rattus norvegicus
Substrates and products: estradiol + NAD(P)+ -> estrone + NAD(P)H [Homo sapiens, Rattus norvegicus]; testosterone + NAD(P)+ <=> androst-4-en-3,17-dione + NAD(P)H + H+ [Homo sapiens, Rattus norvegicus]
Cofactors: NAD+ [Homo sapiens, Rattus norvegicus]; NADH [Homo sapiens, Rattus norvegicus]; NADP+ [Homo sapiens, Rattus norvegicus]; NADPH [Homo sapiens, Rattus norvegicus]
Inhibitors (-): 11-[3-hydroxy-17-beta-hydroxyestr-5(10)-en-17alpha-yl-13-methyl-7,8,9,11,12,13,14,15,16,17-decahydro-6H-cyclopenta[a]phenanthren-7-yl]-undecanoic acid butyl-methyl-amide (selective inhibition of type 2 17beta-HSD) [Homo sapiens]; 13-cis-retinoic acid [Rattus norvegicus]; 17-hydroxy-7alpha-thioethyl-3-oxo-4-androstene-17alpha-propionic acid, gamma-lactone (IC50 for reduction of androst-4-en-3,17-dione: 0.0009 mM) [Homo sapiens]; 17alpha-ethynyl-estradiol (0.01 mM, 54% inhibition, reaction with 0.002 mM estradiol; inhibits oxidation of testosterone) [Homo sapiens]; 17beta-dihydroequilin (0.01 mM, 88% inhibition, reaction with 0.002 mM estradiol) [Homo sapiens]; 2-hydroxy-estradiol (0.01 mM, 67% inhibition, reaction with 0.002 mM estradiol) [Homo sapiens]; 20alpha-dihydroprogesterone (0.01 mM, 71% inhibition, reaction with 0.002 mM estradiol, inhibits oxidation of testosterone) [Homo sapiens]; 3,4-dihydrobenzoic acid (0.001 mM, 40% inhibition, reduction of androst-4-en-3,17-dione) [Homo sapiens]; 3-hydroxy-1,3,5(10)-estratriene-17beta-O,17alpha-butanolactone (selective for type 2 17beta-HSD versus types 1, 3, and 7 but not versus type 5 17beta-HSD) [Homo sapiens]; 3-oxo-17alpha-pregna-4-ene-7alpha-(benzylthia)-21,17-carbolactone (IC50 for reduction of androst-4-en-3,17-dione: 0.00042 mM,IC50 for oxidation of testosterone: 0.001 mM) [Homo sapiens]; 3-oxo-17alpha-pregna-4-ene-7alpha-(phenylthia)-21,17-carbolactone (IC50 for reduction of androst-4-en-3,17-dione: 0.001 mM) [Homo sapiens]; 3-oxo-17alpha-pregna-4-ene-7alpha-(propylthia)-21,17-carbolactone (IC50 for reduction of androst-4-en-3,17-dione: 0.0011 mM; IC50 for reduction of androst-4-en-3,17-dione: 0.0014 mM) [Homo sapiens]; 3-oxo-17alpha-pregna-4-ene-7alpha-[4-[2-(1-piperidinyl)-ethoxy]benzylthia]-21,17-carbolactone (IC50 for oxidation of testosterone: 0.0007 mM, no inhibition of type 1, 3 and 5 17beta-HSD, nor against P450 aromatase) [Homo sapiens]; 5alpha-androstane-3alpha,17beta-diol (0.01 mM, 87% inhibition, reaction with 0.002 mM estradiol) [Homo sapiens]; 5alpha-dihydrotestosterone (inhibits oxidation of testosterone) [Homo sapiens]; 5beta-androstane-3alpha,17beta-diol (0.01 mM, 83% inhibition, reaction with 0.002 mM estradiol) [Homo sapiens]; 5beta-dihydrotestosterone (inhibits oxidation of testosterone) [Homo sapiens]; 9-cis-retinoic acid (weak) [Homo sapiens]; 9-cis-retinoic acid [Rattus norvegicus]; danazol (inhibits oxidation of testosterone, 0.01 mM, 83% inhibition) [Homo sapiens]; estradiol (inhibits oxidation of testosterone) [Homo sapiens]; gallic acid (0.001 mM, 50% inhibition, reduction of androst-4-en-3,17-dione) [Homo sapiens]; oleuropein glycoside (0.001 mM, 40% inhibition, reduction of androst-4-en-3,17-dione) [Homo sapiens]; spiro-gamma-lactone-estradiol (inhibits the reduction of androst-4-en-3,17-dione, reversible, IC50: 0.00025 mM) [Homo sapiens]; spironolactone (IC50 for oxidation of testosterone: 0.0011 mM) [Homo sapiens]; testosterone (0.01 mM, 70% inhibition, reaction with 0.002 mM estradiol) [Homo sapiens]
Ki: 0.0003 mM for 17alpha-ethynyl-estradiol [Homo sapiens]; 0.0006 mM for danazol [Homo sapiens]; 0.0008 mM for estradiol [Homo sapiens]; 0.0024 mM for 13-cis-retinoic acid [Rattus norvegicus]; 0.0041 mM for 9-cis-retinoic acid [Rattus norvegicus]
IC50: 0.00025 mM for spiro-gamma-lactone-estradiol (inhibits the reduction of androst-4-en-3,17-dione, reversible, IC50: 0.00025 mM) [Homo sapiens]; 0.0007 mM for 3-oxo-17alpha-pregna-4-ene-7alpha-[4-[2-(1-piperidinyl)-ethoxy]benzylthia]-21,17-carbolactone (IC50 for oxidation of testosterone: 0.0007 mM, no inhibition of type 1, 3 and 5 17beta-HSD, nor against P450 aromatase) [Homo sapiens]; 0.0009 mM for 17-hydroxy-7alpha-thioethyl-3-oxo-4-androstene-17alpha-propionic acid, gamma-lactone (IC50 for reduction of androst-4-en-3,17-dione: 0.0009 mM) [Homo sapiens]; 0.001 mM for 3-oxo-17alpha-pregna-4-ene-7alpha-(benzylthia)-21,17-carbolactone (IC50 for reduction of androst-4-en-3,17-dione: 0.00042 mM,IC50 for oxidation of testosterone: 0.001 mM) [Homo sapiens]; 0.001 mM for 3-oxo-17alpha-pregna-4-ene-7alpha-(phenylthia)-21,17-carbolactone (IC50 for reduction of androst-4-en-3,17-dione: 0.001 mM) [Homo sapiens]; 0.0011 mM for spironolactone (IC50 for oxidation of testosterone: 0.0011 mM) [Homo sapiens]; 0.0011 mM for 3-oxo-17alpha-pregna-4-ene-7alpha-(propylthia)-21,17-carbolactone (IC50 for reduction of androst-4-en-3,17-dione: 0.0011 mM) [Homo sapiens]; 0.0014 mM for 3-oxo-17alpha-pregna-4-ene-7alpha-(propylthia)-21,17-carbolactone (IC50 for reduction of androst-4-en-3,17-dione: 0.0014 mM) [Homo sapiens]
Localisation: microsome [Homo sapiens]
Source tissue: A-431 cell (derived from an epidermoid carcinoma of the vulva) [Homo sapiens]; HEK-293 cell [Homo sapiens]; liver [Homo sapiens, Rattus norvegicus]; placenta [Homo sapiens]
Names used: type 2 17beta-HSD [Homo sapiens, Rattus norvegicus]

Lu, M.L.; Huang, Y.W.; Lin, S.X. Purification, reconstitution, and steady-state kinetics of the trans-membrane 17beta-hydroxysteroid dehydrogenase 2 (2002), J. Biol. Chem., 277, 22123-22130.
Organisms: Homo sapiens
Substrates and products: 20alpha-dihydroprogesterone + NAD+ <=> 4-pregnen-3alpha,20beta-diol + NADH; 20alpha-dihydroprogesterone + NADP+ <=> 4-pregnen-3alpha,20beta-diol + NADPH; dihydrotestosterone + NAD+ <=> 5alpha-androstan-3,17-dione + NADH; dihydrotestosterone + NADP+ <=> 5alpha-androstan-3,17-dione + NADPH; estradiol + NAD+ -> estrone + NADH; estradiol + NADP+ -> estrone + NADPH; testosterone + NAD+ <=> androst-4-en-3,17-dione + NADH + H+; testosterone + NADP+ <=> androst-4-en-3,17-dione + NADPH
Cofactors: NAD+ (prefers NAD+ over NADP+); NADH; NADP+ (prefers NAD+ over NADP+); NADPH
Inhibitors (-): beta-octylglucoside (strong); dodecyl-beta-D-maltoside (inhibition above 0.5%); Triton X-100 (significant)
KM: 0.00025 mM for dihydrotestosterone (pH 7.4, with NAD+ as cofactor); 0.00035 mM for estradiol (pH 7.4, with NAD+ as cofactor); 0.00053 mM for 20alpha-dihydroprogesterone (pH 7.4, with NAD+ as cofactor); 0.00061 mM for testosterone (pH 7.4, with NAD+ as cofactor); 0.0053 mM for NADH (pH 7.4, reaction with 4-dionetestosterone); 0.0056 mM for NADH (pH 7.4, reaction with estronel); 0.11 mM for NAD+ (pH 7.4, reaction with estradiol); 0.167 mM for NAD+ (pH 7.4, reaction with testosterone); 9.6 mM for NADP+ (pH 7.4, reaction with estradiol)
kcat: 0.27 s-1 for NADH (pH 7.4, reaction with 4-dionetestosterone); 0.33 s-1 for NADH (pH 7.4, reaction with estronel); 0.78 s-1 for 20alpha-dihydroprogesterone (pH 7.4, with NAD+ as cofactor); 1.3 s-1 for NADP+ (pH 7.4, reaction with estradiol); 2.4 s-1 for dihydrotestosterone (pH 7.4, with NAD+ as cofactor); 2.9 s-1 for NAD+ (pH 7.4, reaction with testosterone); 3.4 s-1 for testosterone (pH 7.4, with NAD+ as cofactor); 3.9 s-1 for estradiol (pH 7.4, with NAD+ as cofactor); 4.7 s-1 for NAD+ (pH 7.4, reaction with estradiol)
Specific activity: 2.5 µmol/min/mg
Localisation: membrane
Subunits: dimer (2 * 42300, SDS-PAGE)
Molecular weight: 42300 Da (2 * 42300, SDS-PAGE); 90400 Da (glycerol gradient ultracentrifugation)
Storage: 4°C, activity in both the homogenate and the supernatant using dodecyl-beta-D-maltoside as detergent can be kept for several days without significant loss of activity
Cloning: His6-tagged 17beta-HSD2 overexpressed in Sf9 cells
Purification: His6-tagged 17beta-HSD2 overexpressed in Sf9 cells
Names used: 17beta-HSD2; 17beta-hydroxysteroid dehydrogenase 2

Tchedam Ngatcha, B.; Luu-The, V.; Labrie, F.; Poirier, D. Androsterone 3alpha-ether-3beta-substituted and androsterone 3beta-substituted derivatives as inhibitors of type 3 17beta-hydroxysteroid dehydrogenase: chemical synthesis and structure-activity relationship (2005), J. Med. Chem., 48, 5257-5268.
Organisms: Homo sapiens
Natural substrates and products: androst-4-ene-3,17-dione + NADPH -> testosterone + NADP+
Cofactors: NADPH
Inhibitors (-): 3alpha-alkylated androsterone derivatives (17-88% inhibition at 0.003 mM, overview); 3alpha-ether-3beta-substituted androsterone derivatives (diverse derivatives, IC50: 70-760 nM, overview); 3beta-alkylated androsterone derivatives (IC50: 57-147 nM); 3beta-phenylethyl-3alpha-methyl-O-androsterone (IC50: 73 nM); 3beta-phenylethyl-androsterone (IC50: 99 nM); 3beta-phenylmethyl-androsterone (IC50: 57 nM); 3beta-substituted androsterone derivatives (IC50: 57-147 nM); synthesis, inhibitory potency, and in vivo effects of the diverse inhibitor derivatives, detailed overview
IC50: 0.000057 mM for 3beta-phenylmethyl-androsterone (IC50: 57 nM); 0.000057-0.000147 mM for 3beta-substituted androsterone derivatives (IC50: 57-147 nM); 0.000057-0.000147 mM for 3beta-alkylated androsterone derivatives (IC50: 57-147 nM); 0.00007-0.00076 mM for 3alpha-ether-3beta-substituted androsterone derivatives (diverse derivatives, IC50: 70-760 nM, overview); 0.000073 mM for 3beta-phenylethyl-3alpha-methyl-O-androsterone (IC50: 73 nM); 0.000099 mM for 3beta-phenylethyl-androsterone (IC50: 99 nM)
Source tissue: HEK-293 cell (low enzyme expression level)
Cloning: overexpression in HEK-293 cells
Names used: type 17beta-HSD; type 3 17beta-hydroxysteroid dehydrogenase

Mindnich, R.; Haller, F.; Halbach, F.; Moeller, G.; Hrabe de Angelis, M.; Adamski, J. Androgen metabolism via 17beta-hydroxysteroid dehydrogenase type 3 in mammalian and non-mammalian vertebrates: comparison of the human and the zebrafish enzyme (2005), J. Mol. Endocrinol., 35, 305-316.
Organisms: Danio rerio, Homo sapiens
Protein: hsd17b3 (Q6QA32) [Danio rerio]
Natural substrates and products: androstenedione + NADPH + H+ <=> testosterone + NADP+ [Homo sapiens, Danio rerio]; evolutionary considerations [Homo sapiens, Danio rerio]
Substrates and products: 11beta-hydroxyandrost-5-ene-3,17-dione + NADPH -> 11beta,17beta-dihydroxyandrost-5-ene-3-one + NADP+ (i.e. 11beta-hydroxy-androstenedione, reduction at C17; product: i.e. 11beta-testosterone) [Homo sapiens, Danio rerio]; androst-5-ene-3,11,17-trione + NADPH -> 17beta-hydroxyandrost-5-ene-3,11-dione + NADP+ (i.e. 11-keto-androstenedione, reduction at C17; product: i.e. 11-keto-testosterone) [Danio rerio]; androst-5-ene-3,11,17-trione + NADPH -> 17beta-hydroxyandrost-5-ene-3,11-dione + NADP+ (i.e. 11-ketoandrostenedione, reduction at C17; product: i.e. 11-keto-testosterone) [Homo sapiens]; androstanedione + NADPH -> dihydrotestosterone + NADP+ (reduction at C17) [Homo sapiens]; androstenedione + NADPH + H+ <=> testosterone + NADP+ (the forward reaction is preferred, no activity with NADH in the forward reaction, poor activity with NAD+ in the reverse raection, overview) [Homo sapiens, Danio rerio]; androsterone + NADPH + H+ -> androstane-3beta,17beta-diol + NADP+ (reduction at C17) [Homo sapiens]; dehydroepiandrosterone + NADPH + H+ -> 5-androstene-3beta,17beta-diol + NADP+ (reduction at C17) [Homo sapiens, Danio rerio]; epiandrosterone + NADPH -> androstane-3beta,17beta-diol + NADP+ (reduction at C17) [Danio rerio]; epiandrosterone + NADPH -> 5-androstane-3beta,17beta-diol + NADP+ (reduction at C17) [Homo sapiens]; no activity with androstanedione and androsterone [Danio rerio]
Cofactors: no activity with NADH in the forward reaction, poor activity with NAD+ in the reverse raection, overview [Homo sapiens, Danio rerio]; NADP+ [Homo sapiens, Danio rerio]; NADPH [Homo sapiens, Danio rerio]
Localisation: endoplasmic reticulum [Homo sapiens, Danio rerio]
Source tissue: embryo (enzyme expression during embryogenesis from sphere to 84 h post-fertilization) [Danio rerio]; HEK-293 cell (low expression level) [Homo sapiens]; liver (highest enzyme expression in male liver) [Danio rerio]; expression in female and male tissues, sexual dimorphism, no activity in zf4 cells [Danio rerio]; ovary (highest enzyme expression in female ovaries) [Danio rerio]; testis (almost exclusively) [Homo sapiens]
Cloning: DNA and amino acid sequence determination and analysis, phylogenetic tree, transient expression in HEK-293 cells [Homo sapiens]; DNA and amino acid sequence determination and analysis, phylogenetic tree, transient expression in zf4 cells [Danio rerio]
Names used: 17beta-HSD type 3 [Homo sapiens, Danio rerio]; 17beta-hydroxysteroid dehydrogenase type 3 [Homo sapiens, Danio rerio]

Liu, H.; Robert, A.; Luu-The, V. Cloning and characterization of human form 2 type 7 17beta-hydroxysteroid dehydrogenase, a primarily 3beta-keto reductase and estrogen activating and androgen inactivating enzyme (2005), J. Steroid Biochem. Mol. Biol., 94, 173-179.
Organisms: Homo sapiens
Natural substrates and products: dihydrotestosterone + NADPH + H+ -> 5alpha-androstane-3beta,17beta-diol + NADP+ (androsterone inactivation); estrone + NADPH -> estradiol + NADP+ (estrogen activation); the isozyme might play an imporant role in modulation of active hormone levels in estrogen-sensitive cells or tissues; zymosterone + NADPH -> zymosterol + NADP+
Cofactors: NADPH
Cloning: DNA and amino acid sequence determination and analysis, chromosome metaphase, interphase mapping, i.e. FISH mapping, localization on chromosome 10q11.2, stable expression in HEK-293 cells
Names used: 17beta-HSD7_2; form 2 type 7 17beta-hydroxysteroid dehydrogenase

Durocher, F.; Sanchez, R.; Ricketts, M.L.; Labrie, Y.; Laudet, V.; Simard, J. Characterization of the guinea pig 3beta-hydroxysteroid dehydrogenase/DELTA5-DELTA4-isomerase expressed in the adrenal gland and gonads (2005), J. Steroid Biochem. Mol. Biol., 97, 289-298.
Organisms: Cavia porcellus
Substrates and products: dehydroepiandrosterone + NADPH + H+ -> 5-androstene-3beta,17beta-diol + NADP+ (reduction at C17); pregnenolone + NADPH -> progesterone + NADP+
Cofactors: NADPH
Source tissue: adrenal gland; gonad; ovary; testis
Subunits: x * 41475, amino acid sequence calculation
Molecular weight: 41475 Da (x * 41475, amino acid sequence calculation)
Cloning: DNA and amino acid sequence determination and analysis, phylogenetic analysis
Names used: 17beta-HSD type II; 3beta-HSD; 3beta-hydroxysteroid dehydrogenase/DELTA5-DELTA4-isomerase

Ngatcha, B.T.; Laplante, Y.; Labrie, F.; Luu-The, V.; Poirier, D. 3beta-Alkyl-androsterones as inhibitors of type 3 17beta-hydroxysteroid dehydrogenase: inhibitory potency in intact cells, selectivity towards isoforms 1, 2, 5 and 7, binding affinity for steroid receptors, and proliferative/antiproliferative activities on AR+ and ER+ cell lines (2006), Mol. Cell. Endocrinol., 248, 225-232.
Organisms: Homo sapiens
Natural substrates and products: androst-4-ene-3,17-dione + NADPH -> testosterone + NADP+
Cofactors: NADPH
Inhibitors (-): 3beta-cyclohexylethyl-androsterone; 3beta-hexyl-androsterone; 3beta-phenyl-androsterone (mixed-type inhibition, shows some proliferative activity on AR+ and Er+ cell lines not mediated through androgen or estrogen receptors); 3beta-phenylethyl-androsterone; 3beta-phenylmethyl-androsterone (mixed-type inhibition, shows some proliferative activity on AR+ and Er+ cell lines not mediated through androgen or estrogen receptors)
Names used: 17beta-HSD; type 3 17beta-hydroxysteroid dehydrogenase

Luu-The, V.; Tremblay, P.; Labrie, F. Characterization of type 12 17beta-hydroxysteroid dehydrogenase, an isoform of type 3 17beta-hydroxysteroid dehydrogenase responsible for estradiol formation in women (2006), Mol. Endocrinol., 20, 437-443.
Organisms: Homo sapiens
Natural substrates and products: the enzyme is an important therapeutic target for androgen-sensitive diseases, overview
Substrates and products: 4-androstene-3,17-dione + NADPH + H+ -> testosterone + NADP+ (selective reduction at C17)
Cofactors: NADPH
Inhibitors (-): design, synthesis and in vitro evaluation of 4-androstene-3,17-dione/adenosine hybrid compounds as bisubstrate inhibitors of type 3 17beta-HSD, the bisubstrate inhibitors are less potent in intact cells than in homogenated cells, overview, the best inhibitors of that series are those bearing an alkyl side-chain spacer of 11 or 12 methylenes with inhibition of 69% and 78% at 1 mM
Cloning: overexpression of type 3 17beta-HSD in HEK-293 cells
Names used: 17beta-HSD; type 3 17beta-HSD; type 3 17beta-hydroxysteroid dehydrogenase

Fink, B.E.; Gavai, A.V.; Tokarski, J.S.; Goyal, B.; Misra, R.; Xiao, H.; Kimball, S.D.; Han, W.; Norris, D.; Spires, T.E.; You, D.; Gottardis, M.M.; Lorenzi, M.V.; Vite, G.D. Identification of a novel series of tetrahydrodibenzazocines as inhibitors of 17beta-hydroxysteroid dehydrogenase type 3 (2006), Bioorg. Med. Chem. Lett., 16, 1532-1536.
Organisms: Homo sapiens
Substrates and products: androstenedione + NADPH + H+ -> testosterone + NADP+; dihydroepiandrostendione + NADPH -> dihydrotestosterone + NADP+
Cofactors: NADPH
Inhibitors (-): 1-(11,12-dihydro-6H-dibenzo[b,f]oxocin-12-yl)ethanone (IC50: 0.00297 mM); 1-(5,6,11,12-tetrahydrodibenzo[b,f]azocin-12-yl)ethanone (IC50: 0.00474 mM); 1-[4-(5-acetyl-2-chloro-5,6,11,12-tetrahydrodibenzo[b,f]azocin-8-yl)phenyl]ethanone (IC50: 0.02 nM); 1-[4-(5-acetyl-2-chloro-5,6,11,12-tetrahydrodibenzo[b,f]azocin-8-yl)phenyl]methanamine (IC50: 0.00024 mM; IC50: 0.00029 mM); 12-acetyl-1-chloro-11,12-dihydro-6H-dibenzo[b,f][1,4]thiazocine (IC50: 0.0115 mM); 12-acetyl-11,12-dihydro-6H-dibenzo[b,f][1,4]thiazocin-3-ol (IC50: 0.0049 mM); 12-acetyl-2,3-dichloro-11,12-dihydro-6H-dibenzo[b,f][1,4]thiazocine (IC50: 0.00001 mM); 12-acetyl-2-(trifluoromethyl)-11,12-dihydro-6H-dibenzo[b,f][1,4]thiazocine (IC50: 0.00281 mM); 12-acetyl-2-chloro-11,12-dihydro-6H-dibenzo[b,f][1,4]thiazocine (IC50: 0.00003 mM); 12-acetyl-3,4-dichloro-11,12-dihydro-6H-dibenzo[b,f][1,4]thiazocine (IC50: 0.00076 mM); 12-acetyl-3-bromo-11,12-dihydro-6H-dibenzo[b,f][1,4]thiazocine (IC50: 0.00025 mM); 12-acetyl-3-chloro-11,12-dihydro-6H-dibenzo[b,f][1,4]thiazocine (IC50: 0.00010 mM); 12-acetyl-3-fluoro-11,12-dihydro-6H-dibenzo[b,f][1,4]thiazocine (IC50: 0.00009 mM); 12-acetyl-3-methoxy-11,12-dihydro-6H-dibenzo[b,f][1,4]thiazocine (IC50: 0.0021 mM); 12-acetyl-3-methyl-11,12-dihydro-6H-dibenzo[b,f][1,4]thiazocine (IC50: 0.001 mM); 2-(5-acetyl-2-chloro-5,6,11,12-tetrahydrodibenzo[b,f]azocin-8-yl)benzonitrile (IC50: 3 nM); 3-(5-acetyl-2-chloro-5,6,11,12-tetrahydrodibenzo[b,f]azocin-8-yl)benzonitrile (IC50: 3 nM); 4-(5-acetyl-2-chloro-5,6,11,12-tetrahydrodibenzo[b,f]azocin-8-yl)-N-methylbenzamide (IC50: 25 nM); 4-(5-acetyl-2-chloro-5,6,11,12-tetrahydrodibenzo[b,f]azocin-8-yl)benzonitrile (IC50: 5 nM); 5-acetyl-2-chloro-5,6,11,12-tetrahydrodibenzo[b,f]azocine (IC50: 0.00007 mM); 5-acetyl-2-chloro-5,6-dihydrodibenzo[b,f]azocine (IC50: 0.00024 mM); 5-acetyl-2-chloro-8-(2-methoxyphenyl)-5,6,11,12-tetrahydrodibenzo[b,f]azocine (IC50: 3 nM); 5-acetyl-2-chloro-8-(3-methoxyphenyl)-5,6,11,12-tetrahydrodibenzo[b,f]azocine (IC50: 8 nM); 5-acetyl-2-chloro-8-(4-methoxyphenyl)-5,6,11,12-tetrahydrodibenzo[b,f]azocine (IC50: 2 nM); 5-acetyl-2-chloro-8-phenyl-5,6,11,12-tetrahydrodibenzo[b,f]azocine (IC50: 4 nM); 5-acetyl-3-chloro-5,6,11,12-tetrahydrodibenzo[b,f]azocine (IC50: 0.00005 mM); 5-acetyl-5,6,11,12-tetrahydrodibenzo[b,f]azocin-9-amine (IC50: 0.00049 mM); 5-acetyl-5,6,11,12-tetrahydrodibenzo[b,f]azocine-9-carboxamide (IC50: 0.001 mM); 5-acetyl-8-bromo-5,6,11,12-tetrahydrodibenzo[b,f]azocine (IC50: 9 nM); 5-acetyl-8-phenyl-5,6,11,12-tetrahydrodibenzo[b,f]azocine (IC50: 0.02 nM); 5-acetyl-9-bromo-5,6,11,12-tetrahydrodibenzo[b,f]azocine (IC50: 7 nM); 5-acetyl-N-cyclohexyl-5,6,11,12-tetrahydrodibenzo[b,f]azocin-9-amine (IC50: 8 nM); 9-bromo-11,12-dihydrodibenzo[b,f]azocine-5(6H)-carboxamide (IC50: 0.00028 mM); 9-bromo-5-butanoyl-5,6,11,12-tetrahydrodibenzo[b,f]azocine (IC50: 0.00032 mM); 9-bromo-5-ethyl-5,6,11,12-tetrahydrodibenzo[b,f]azocine (IC50: 0.001 mM); dibenzothiazocine (IC50: 0.0004 mM); methyl 12-acetyl-11,12-dihydro-6H-dibenzo[b,f][1,4]thiazocine-3-sulfinate (IC50: 0.01 mM); methyl 3-(5-acetyl-2-chloro-5,6,11,12-tetrahydrodibenzo[b,f]azocin-8-yl)benzoate (IC50: 0.00004 mM); methyl 4-(5-acetyl-2-chloro-5,6,11,12-tetrahydrodibenzo[b,f]azocin-8-yl)benzoate (IC50: 0.00004 mM; IC50: 0.7 nM); methyl [3-(5-acetyl-2-chloro-5,6,11,12-tetrahydrodibenzo[b,f]azocin-8-yl)phenyl]amidosulfite (IC50: 0.00014 mM); methyl [4-(5-acetyl-2-chloro-5,6,11,12-tetrahydrodibenzo[b,f]azocin-8-yl)phenyl]amidosulfite (IC50: 2 nM); N-(5-acetyl-5,6,11,12-tetrahydrodibenzo[b,f]azocin-9-yl)benzamide (IC50: 0.00016 mM); tetrahydrodibenzazocine (IC50: 0.00009 mM); [4-(5-acetyl-2-chloro-5,6,11,12-tetrahydrodibenzo[b,f]azocin-8-yl)phenyl]methanol (IC50: 0.9 nM)